Biosynthetic model for type A malyngamides: Group A1 in pink, Group A2 in orange, Group A3 in light green, and group A4 in aqua
Ketoreductase domain dysfunction expands chemodiversity: malyngamide biosynthesis in the cyanobacterium Okeania hirsuta. Nathan A. Moss, et al. ACS Chem Biol. 2018 Dec 21;13(12):3385-3395. PMC6470004, F8

Biosynthetic model for type A malyngamides: Group A1 in pink, Group A2 in orange, Group A3 in light green, and group A4 in aqua. Untailored “base” chemical species are noted in each category by six uncolored circles and underline. Predicted tailoring differences from base species due to pathway diversity are indicated by coloration of the six circles next to each head group, with key to tailoring predictions in lower left. Differences to “base’ group molecule are organized into six main categories: P450–1; P450 equivalent to MgcT (epoxidation), P450–2; P450 equivalent to MgcU (hydroxylation), Elim; pattern of post-cyclization hydroxyl elimination, AcylT; acetyltransferase activity, AA/β-B; amino acid incorporation or β-branching/halogenation cassette, and MT/Other; methyltransferase, cyclization, or other transformations.
